MNXR168803: reaction in the MetaNetX namespace

Reaction: 2 reduced [adrenodoxin] (MNXM1091352) + 11-deoxycortisol (MNXM728289) + O2 (MNXM735438) = 2 oxidized [adrenodoxin] (MNXM1091353) + cortisol (MNXM730404) + H2O (WATER)
Not balanced or not checked.
Compounds:
- reduced [adrenodoxin] (MNXM1091352; rheaG:9998)
- 11-deoxycortisol (MNXM728289; chebi:28324), C21H30O4, charge 0, SMILES C[C@]12CCC(=O)C=C1CC[C@@H]1[C@@H]2CC[C@@]2(C)[C@H]1CC[C@]2(O)C(=O)CO
- O2 (MNXM735438; chebi:15379), O2, charge 0, SMILES O=O
- oxidized [adrenodoxin] (MNXM1091353; rheaG:9999)
- cortisol (MNXM730404; chebi:17650), C21H30O5, charge 0, SMILES C[C@]12CCC(=O)C=C1CC[C@@H]1[C@@H]2[C@@H](O)C[C@@]2(C)[C@H]1CC[C@]2(O)C(=O)CO
- H2O (WATER; mnx:WATER), H2O, charge 0, SMILES [H]O[H]

The same reaction in each source database:
- Rhea 46100: 11-deoxycortisol + 2 reduced [adrenodoxin] + O2 + 2 H(+) = cortisol + 2 oxidized [adrenodoxin] + H2O
